narciclasine
Mus musculus, Comparative Toxicogenomics Database, MeSH C010753

Interactions in context:
- narciclasine inhibits the reaction [Lipopolysaccharides results in increased expression of IL6 mRNA] (PMID 30738987)
- narciclasine inhibits the reaction [Lipopolysaccharides results in increased phosphorylation of MAPK8 protein] (PMID 30738987)
- narciclasine inhibits the reaction [Lipopolysaccharides results in increased degradation of and results in increased phosphorylation of NFKBIA protein] (PMID 30738987)
- narciclasine inhibits the reaction [Lipopolysaccharides results in increased expression of NOS2 mRNA] (PMID 30738987)
- narciclasine inhibits the reaction [Lipopolysaccharides results in increased expression of PTGS2 mRNA] (PMID 30738987)
- narciclasine inhibits the reaction [Lipopolysaccharides results in increased expression of PTGS2 protein] (PMID 30738987)
- narciclasine inhibits the reaction [Lipopolysaccharides affects the localization of and results in increased phosphorylation of RELA protein] (PMID 30738987)
- narciclasine inhibits the reaction [Lipopolysaccharides results in increased expression of TNF mRNA] (PMID 30738987)
